MNXR164622: reaction in the MetaNetX namespace

Reaction: acetyl-CoA (MNXM1104266) + [Protein]-L-cysteine (MNXM73306) = CoA (MNXM727276) + S-acetyl-L-cysteine residue (MNXM743022)
Not balanced or not checked.
Compounds:
- acetyl-CoA (MNXM1104266; chebi:57288), C23H34N7O17P3S, charge -4, SMILES CC(=O)SCCNC(=O)CCNC(=O)[C@H](O)C(C)(C)COP(=O)([O-])OP(=O)([O-])OC[C@H]1O[C@@H](N2C=NC3=C2N=CN=C3N)[C@H](O)[C@@H]1OP(=O)([O-])[O-]
- [Protein]-L-cysteine (MNXM73306; keggC:C02743), C4H6N2O2S*2, charge 0, SMILES [*]NC(=O)[C@H](CS)NC([*])=O
- CoA (MNXM727276; chebi:57287), C21H32N7O16P3S, charge -4, SMILES CC(C)(COP(=O)([O-])OP(=O)([O-])OC[C@H]1O[C@@H](N2C=NC3=C2N=CN=C3N)[C@H](O)[C@@H]1OP(=O)([O-])[O-])[C@@H](O)C(=O)NCCC(=O)NCCS
- S-acetyl-L-cysteine residue (MNXM743022; chebi:142873), C5H7NO2S*2, charge 0, SMILES [*]N[C@@H](CSC(C)=O)C([*])=O

The same reaction in each source database:
- MetaCyc RXN-20154: acetyl-CoA + a [protein]-L-cysteine <=> a [protein] S-acetyl-L-cysteine + coenzyme A
